MIBiG BGC0002996: viridicatol, viridicatin, Cyclopenol

Organism: Penicillium palitans NRRL 2033 (NCBI taxon 293374)
Biosynthetic class: NRPS, Type I
Locus: OK563953. Evidence linking the locus to the compound: Heterologous expression [doi:10.1021/acs.orglett.1c03932]
Annotation: completeness complete, quality high, entry pending.

Compounds
viridicatol: also called 3-hydroxy-4-(3-hydroxyphenyl)-1H-quinolin-2-one; C15H11NO3, 253.0739 Da; class Anthranilic acid-derived, Tyrosine-derived; SMILES C1=CC=C2C(=C1)C(=C(C(=O)N2)O)C3=CC(=CC=C3)O; bioactivity: antifungal at 5.0 mg/mL; structure evidence: NMR [doi:10.1021/acs.orglett.1c03932]; Mass spectrometry [doi:10.1021/acs.orglett.1c03932]; database ids pubchem:115033
viridicatin: C15H11NO2, 237.0790 Da; class Anthranilic acid-derived; SMILES O=C1NC2=CC=CC=C2C(C2=CC=CC=C2)=C1O; structure evidence: NMR [doi:10.1002/hlca.201400329, doi:10.1021/acs.orglett.1c03932]; database ids npatlas:NPA032347, pubchem:67206
Cyclopenol: C17H14N2O4, 310.0954 Da; class Anthranilic acid-derived, Tyrosine-derived; SMILES CN1C(=O)C2=CC=CC=C2NC(=O)[C@]13[C@@H](O3)C4=CC(=CC=C4)O; structure evidence: X-ray crystallography [doi:10.1107/s1600536811022161]; NMR [doi:10.1021/acs.orglett.1c03932]; database ids pubchem:92286134, chebi:207057

Genes, in cluster order
vdoA (UHY14092.1; 765 aa, - strand): hemocyanin-like protein
vdoB (UHY14093.1; 2680 aa, - strand): nonribosomal peptide synthetase. predicted role: biosynthetic; domain order AMP-binding - PP-binding - Condensation_LCL - AMP-binding - nMT - PCP - Condensation_DCL
vdoC (UHY14095.1; 296 aa, - strand): 2-OG-dependent monooxygenase. predicted role: biosynthetic, additional; domains PhyH
vdoD (UHY14094.1; 495 aa, + strand): cytochrome P450. predicted role: biosynthetic, additional; domains p450

References: doi:10.1021/acs.orglett.1c03932, doi:10.3389/fmicb.2015.01157, doi:10.1002/hlca.201400329, doi:10.1107/s1600536811022161